Large1, Fktn mouse PMID:29360985
Organism: Mus musculus
Type: Gene Ontology causal activity model
Gene products: Dag1, Fktn, Large1

Activities in causal order:
1. activity of Fktn [PMID 29360985]
   occurs in: neural stem cell [PMID 29360985]
   is causally upstream of or within brain development [PMID 29360985]
2. activity of Fktn [PMID 29360985]
   occurs in: forebrain [PMID 29360985]
   is causally upstream of or within brain development [PMID 29360985]
3. activity of Large1 [PMID 29360985]
   is causally upstream of or within brain development [PMID 29360985]
4. activity of Large1 [PMID 29360985]
   is causally upstream of or within step 5 (protein deglycosylation) [PMID 29360985]
5. protein deglycosylation
   input: Dag1 [PMID 29360985]
6. activity of Fktn [PMID 29360985]
   is causally upstream of or within step 7 (protein deglycosylation) [PMID 29360985]
7. protein deglycosylation
   input: Dag1 [PMID 29360985]
8. activity of Fktn [PMID 29360985]
   is causally upstream of or within cerebellar cortex development [PMID 29360985]
9. activity of Fktn [PMID 29360985]
   is causally upstream of or within cerebral cortex development [PMID 29360985]
10. activity of Fktn [PMID 29360985]
   is causally upstream of or within basement membrane organization [PMID 29360985]
Other statements:
- Large1
- brain development
- molecular_function